xyloglucan biosynthesis

Organism: Arabidopsis thaliana
Source: AraCyc 15.0

Identifier: PWY-5936
Pathway class: Polysaccharide Biosynthesis
Evidence: experimental
References: PMID 17011813, 12837954, 12032363

Summary:
General Background

Xyloglucan is the major component of the hemicellulose in cell walls of dicotyledon type I and non-graminaceous monocotyledons plants. It also exists in some seeds of trees growing in the tropical zone.

Xyloglucan interacts with cellulose microfibrils via hydrogen bonds to form a structural network that is assumed to play a key role in cell wall integrity. Cross-linking between the xyloglucan chains is a major factor in the stability of the resulting three-dimensional matrix.

Xyloglucan has a backbone of β-1,4-linked glucose residues, most of which are substituted in C-6 by α-D-xylosyl residues [PMID 8252539]. Some of the xylosyl residues are further substituted by (1,2)-β-D-galactosyl residues, and some of the galactosyl residues are capped by (1,2)-α-L-fucose [PMID 12837954, 17011813].

A common terminology uses G for basic non-substituted glucosyl units within a xylosylglycan, X for glucose residues substituted by α-D-xylose, L for glucose residues substituted by α-D-xylose and β-D-galactose, and F for glucose residues substituted by α-D-xylose, β-D-galactose and α-L-fucose. Fucosyl residues are typically absent from seed xyloglucans but present on the xyloglucans in the vegatative portions of the same plant.

Most xylosylglucans consist of repeating heptasaccharide XXXG units. The average molecular weight of xyloglucan is more than 50 000.

About This Pathway

The biosynthesis of xyloglucan is still not well understood. It is well established that xyloglucan is assembled within Golgi stacks and transported in Golgi-derived vesicles to the cell wall.

The glucan synthase that is involved in xyloglucan synthesis is likely encoded by CSLC4 gene, characterized from Nasturtium and Arabidopsis [PMID 17488821].

Three xyloglucan 6-xylosyltransferase enzymes that catalyze the transfer of xylose from UDP-α-D-xylose onto β(1,4)-linked glucan chains have been reported from Arabidopsis thaliana [PMID 12032363, 16982611, 18557833]. Two of the enzymes (XT1 and XT2) were shown to preferentially add one xylose to unsubstituted glucans at the second position from the non-reducing end. When using cellohexaose (GGGGGG), the preferred substrate, the enzymes produced mostly GGXGGG, with GGXXGG also formed after long incubations with a high substrate ratio [PMID 16982611]. While the activity of the third enzyme, AT1G74380.1, has not been well characterized, it has been shown that a mutant lacking it shows a reduced xyloglucan content [PMID 18557833].

A xyloglucan galactosyltransferase (KAM1) that attaches an α-L-D-galactose residue specifically to the third xylose residue within the XXXG core structure has been reported from Arabidopsis [PMID 12837954]. Other galactosyltransferases may be necessary for galactosylation of other opsitions [PMID 15020758].

Finally, the Arabidopsis α-1,2-fucosyltransferase (FUT1) that attaches an α-L-fucose residue to the third xylose residue within the XXXG core structure has been identified and characterized [PMID 11854459]."

Reaction steps:
1. UDP-α-D-glucose + a 1,4-β-D-glucan => a 1,4-β-D-glucan + UDP (EC 2.4.1.168; RXN-12419)
   enzyme: xyloglucan 4-glucosyltransferase, encoded by AT2G24630.1, AT4G31590.1, AT3G07330.1, AT4G07960.1; evidence: computational
   enzyme: xyloglucan glycosyltransferase, encoded by CSLC4 (AT3G28180.1); evidence: experimental, PMID 17488821
2. a 1,4-β-D-glucan + UDP-α-D-xylose => a GXGG xylogulcan + UDP (EC 2.4.2.39; RXN-9461)
   enzyme: xyloglucan 6-xylosyltransferase, encoded by CSLC4 (AT3G28180.1), AT5G07720.1, AT2G24630.1, AT2G22900.1, AT3G07330.1, AT4G07960.1, AT4G38310.1, AT4G31590.1, AT1G18690.1, AT4G37690.1; evidence: computational
   enzyme: xyloglucan 6-xylosyltransferase, encoded by XT2 (AT4G02500.1); evidence: experimental, PMID 16982611
   enzyme: α-xylosyltransferase, encoded by XT1 (AT3G62720.1); evidence: experimental, PMID 12032363. Note: Catalyzes the transfer of xylose from UDP-xylose onto β(1,4)-linked glucan chains [PMID 12032363]. Enzyme studies using purified enzyme preparations from AtXT1 over expressing yeast showed that a preformed xylan precursor molecule is necessary for the addition of xylose. Having less than five Glc (G5) residues in the precursor failed to function as acceptor substrates, whereas substantial increases of Xyl incorporation were observed with increasing amounts of added G5. Further studies with larger precursors were not successful due to their instability [PMID 12032363].
   enzyme: 1,4-β-D-glucan xylosyltransferase, encoded by XT2 (AT4G02500.1); evidence: experimental, PMID 16982611
   enzyme: xyloglucan 6-xylosyltransferase, encoded by AT1G74380.1
3. a GXGG xylogulcan + 2 UDP-α-D-xylose => an XXXG xylogulcan + 2 UDP + 2 H+ (EC 2.4.2.39; RXN-12415)
   enzyme: xyloglucan 6-xylosyltransferase, encoded by XT2 (AT4G02500.1), AT1G74380.1
   enzyme: xyloglucan 6-xylosyltransferase, encoded by AT3G07330.1, AT5G07720.1, AT4G07960.1, AT4G31590.1, AT2G24630.1, AT1G18690.1, CSLC4 (AT3G28180.1), AT2G22900.1, AT4G38310.1, AT4G37690.1; evidence: computational
   enzyme: α-xylosyltransferase, encoded by XT1 (AT3G62720.1)
4. UDP-α-D-galactose + an XXXG xylogulcan => an XXLG xylogulcan + UDP (RXN-9462)
   enzyme: AT2G29040.1, encoded by AT2G29040.1; evidence: computational
   enzyme: xyloglucan galactosyltransferase, encoded by AT2G31990.2, AT2G32750.2; evidence: computational
   enzyme: AT4G22580.1, encoded by AT4G22580.1; evidence: computational
   enzyme: AT1G63450.1, encoded by AT1G63450.1; evidence: computational
   enzyme: AT1G68470.1, encoded by AT1G68470.1; evidence: computational
   enzyme: xyloglucan galactosyltransferase, encoded by KAM1 (AT2G20370.1); located in Golgi apparatus; evidence: experimental, PMID 12837954
   enzyme: AT5G41250.1, encoded by AT5G41250.1; evidence: computational
   enzyme: AT4G13990.1, encoded by AT4G13990.1; evidence: computational
   enzyme: AT2G32740.1, encoded by AT2G32740.1; evidence: computational
   enzyme: AT5G62220.1, encoded by AT5G62220.1; evidence: computational
5. UDP-α-D-galactose + an XXLG xylogulcan => an XLLG xylogulcan + UDP (RXN-12418)
   no enzyme is linked to this step in the database
6. GDP-β-L-fucose + an XLLG xylogulcan => an XLFG xylogulcan + GDP + H+ (EC 2.4.1; RXN-9463)
   enzyme: α-1,2-fucosyltransferase, encoded by FUT1 (AT2G03220.1); evidence: experimental, PMID 11854459
   enzyme: AT2G03210.2, encoded by AT2G03210.2

Genes (26): ATCSLC08, CSLC5, CSLC6, CSLC04, CSLC12, XXT3, AT2G22900, XT2, XT1, AT4G38310, XXT5, XXT4, AT4G37690, AT2G29040, AT2G31990, AT4G22580, RHS8, AT2G32750, AT1G68470, MUR3, AT5G41250, AT4G13990, GT13, GT18, FT1, FUT2
